R-CN (cpd00542) in ModelSEED biochemistry

formula CNR, charge 0, mass 27.0; SMILES *C#N

Synonyms: Nitril; Nitrile; a nitrile; an aliphatic nitrile; an alpha-hydroxynitrile; nitrile; nitriles; nitrilos

KEGG C00726; MetaCyc Alpha-hydroxynitriles; ChEBI 18379, 80291

Formed in:
- Aldoxime <=> H2O + H+ + R-CN (rxn02030, EC 4.99.1.5)
- Aliphatic amide <=> H2O + R-CN (rxn06257, EC 4.2.1.84)
- Monocarboxylic acid amide <=> H2O + R-CN (rxn06258, EC 4.2.1.84)
- an aliphatic aldoxime <=> H2O + H+ + R-CN (rxn48675)
- Amide <=> H2O + R-CN (rxn48773)
- No-Alkenyl-Thiohydroximate-O-Sulfates <=> Sulfate + S + R-CN (rxn54765)
Consumed in:
- 2 H2O + H+ + R-CN <=> NH3 + Carboxylic acid (rxn00388, EC 3.5.5.1, 3.5.5.2)
- R-CN <=> Cyanohydrin (rxn06259)
- GSH + R-CN <=> HCN + R-S-Glutathione (rxn12154, EC 1.14.13.50, 2.5.1.18)
- NADPH + O2 + H+ + R-CN <=> H2O + NADP + Cyanohydrin (rxn13987, EC 1.14.13.-)
- NADPH + O2 + 2 ADP + R-CN <=> H2O + NADP + Cyanohydrin (rxn31669, EC 1.14.13.-)
- 2 H2O + H+ + R-CN <=> NH3 + a carboxylate (rxn49426)